# Poly(ethylene terephthalate)
KEGG compound C21451
Also called: Polyethylene terephthalate; (Ethylene terephthalate)n

## Properties
  Formula: (C10H8O4)n

## Reactions
  Poly(ethylene terephthalate)(n) + H2O <=> Poly(ethylene terephthalate)(n-1) + 4-(2-Hydroxyethoxycarbonyl)benzoate (R11540, EC 3.1.1.101)

## Pathways
  Polycyclic aromatic hydrocarbon degradation (map00624)
  Metabolic pathways (map01100)
  Microbial metabolism in diverse environments (map01120)

## Comment
  Same as: D05391

## Cross-references
  PubChem: 329728074
  ChEBI: 53259
